Pathway figure: Molecular Mechanisms of Functional Adrenocortical Adenoma and Carcinoma: Genetic Characterization and Intracellular Signaling Pathway
Paper: Molecular Mechanisms of Functional Adrenocortical Adenoma and Carcinoma: Genetic Characterization and Intracellular Signaling Pathway. Hiroki Shimada, et al. Biomedicines. 2021 Aug;9(8):892. PMC8389593, F6
Candidate Homo sapiens genes, from OCR of the figure and alias matching: CREB1, CREB3, CREB5, CREB3L1, CREB3L2, CREB3L3, CREB3L4, CREM, ATF1, ATF2, POMC, MC2R, PRKAR1A, PRKAR1B, PRKAR2A, PRKAR2B, PRKACA, PRKACB, PRKACG, CYP11B1, ADCY1, ADCY2, ADCY3, ADCY4, ADCY5, ADCY6, ADCY7, ADCY8, ADCY9, ADCY10, MMUT, ALDH7A1, PDE2A, PDE9A, PDE10A, PDE11A, PDE1A, PDE1B, PDE1C, PDE3A, PDE3B, PDE4A, PDE4B, PDE4C, PDE4D, PDE6A, PDE6B, PDE6C, PDE7A, PDE7B, PDE8A, PDE8B, PDGFB

Caption: Genetic mutation in CPA. Cortisol is secreted by inducing the gene expression of CYP11B1, and ACTH activates cAMP-PKA signaling by binding to MC2R of ZF cells, inducing the gene expression of CYP11B1. (A) Normal adrenal cAMP-PKA pathway. (B) Gene mutation in adrenal cAMP-PKA pathway. In CPA, mutations in PRKAR1B, PRKACA, and PRKACB, which are subunit genes of PKA, and mutations in PDE8B and PDE11A, which are enzymes that degrade cAMP, have been reported.
